Schematic model of the GTE-mediated antiproliferative effect on HER2-overexpressing cancer cells
Ganoderma tsugae Extract Inhibits Growth of HER2-Overexpressing Cancer Cells via Modulation of HER2/PI3K/Akt Signaling Pathway. Han-Peng Kuo, et al. Evid Based Complement Alternat Med. 2013;2013:219472. PMC3638576, F6

A schematic model of the GTE-mediated antiproliferative effect on HER2-overexpressing cancer cells. Ligand stimulation induces the activation of the HER2 receptor, which in turn activates the PI3K/Akt signaling pathway and then promotes cell growth and survival. After GTE treatment, the proliferation is inhibited because of an induction of cell cycle arrest. The GTE-mediated growth repression coincides with a reduction in the transcriptional activity of HER2 gene and an induction in the degradation of HER2 protein, leading to a downregulation of the HER2/PI3K/Akt pathway.

Automatic matches of the figure's words to Homo sapiens gene names (unchecked): ERBB2, PIK3CA, PIK3R4, PIK3R3, AKT1, PIK3R5, PIK3R6, PIK3CB, PIK3CD, PIK3CG, AKT3, AKT2
